Fermentations: Lactate

Functional roles, each with the reactions it catalyses.

L-lactate dehydrogenase (EC 1.1.1.27)
  2 Cytochrome c3+ + L-Lactate <=> Pyruvate + 2 Cytochrome c2+ (rxn00145)
  NAD + L-Lactate <=> NADH + Pyruvate + H+ (rxn00499)
  L-Lactate + Ubiquinone-8 => Pyruvate + Ubiquinol-8 (rxn08792)
  L-Lactate + Menaquinone 8 <=> Pyruvate + Menaquinol 8 (rxn08793)
4-hydroxy-2-oxovalerate aldolase (EC 4.1.3.-)
  Pyruvate + Acetaldehyde <=> 4-Hydroxy-2-oxovalerate (rxn00540)
2-keto-4-pentenoate hydratase (EC 4.2.1.-)
  H2O + Oxopent-4-enoate <=> 4-Hydroxy-2-oxovalerate (rxn01893)
D-lactate dehydrogenase (EC 1.1.1.28)
  2 Cytochrome c3+ + D-Lactate <=> Pyruvate + 2 Cytochrome c2+ (rxn00146)
  NAD + D-Lactate <=> NADH + Pyruvate + H+ (rxn00500)
  D-Lactate + Ubiquinone-8 => Pyruvate + Ubiquinol-8 (rxn08783)
Acetate kinase (EC 2.7.2.1)
  ATP + Acetate <=> ADP + Acetylphosphate (rxn00225)
  ATP + Propionate <=> ADP + Propionyl phosphate (rxn00985)
Phosphate acetyltransferase (EC 2.3.1.8)
  Phosphate + Acetyl-CoA <=> CoA + Acetylphosphate (rxn00173)
  Phosphate + Propionyl-CoA <=> CoA + Propionyl phosphate (rxn00670)
Alcohol dehydrogenase (EC 1.1.1.1)
  NAD + Ethanol <=> NADH + H+ + Acetaldehyde (rxn00543)
  NADH + H+ + D-Glyceraldehyde => NAD + Glycerol (rxn00763)
Acetaldehyde dehydrogenase (EC 1.2.1.10)
  NAD + CoA + Acetaldehyde <=> NADH + Acetyl-CoA + H+ (rxn00171)
Fructose-6-phosphate phosphoketolase (EC 4.1.2.22)
  Phosphate + D-fructose-6-phosphate => H2O + Acetylphosphate + D-Erythrose4-phosphate (rxn00548)
Glucose-6-phosphate 1-dehydrogenase (EC 1.1.1.49)
  NADP + D-glucose-6-phosphate <=> NADPH + H+ + 6-phospho-D-glucono-1-5-lactone (rxn00604)
  NADP + beta-D-Glucose 6-phosphate <=> NADPH + H+ + 6-phospho-D-glucono-1-5-lactone (rxn01975)
Xylulose-5-phosphate phosphoketolase (EC 4.1.2.9)
  Phosphate + D-Xylulose5-phosphate => H2O + Glyceraldehyde3-phosphate + Acetylphosphate (rxn01187)
CoA-acylating propionaldehyde dehydrogenase
  NAD + CoA + Propanal <=> NADH + H+ + Propionyl-CoA (rxn09944)

Class: Carbohydrates > Fermentation